AIFM2 (apoptosis-inducing factor, mitochondrion-associated, 2)
Signalling relations curated in SPIKE. Organism: Homo sapiens.

- Upstream: TP53 activates (+) AIFM2 by transcription regulation [Funk 1992, PMID 1588974]